# Tumors
Organism: Homo sapiens
Source: UniProt tissue, tissue

Members (13):
1. FBXO47, HSF2BP, IGF1R, MFN1, MMP2, MTA1, NBPF12, PARVG, PCLAF, PXDN, RPRD1B, SAMD9L, SLC5A5